ECH1: pathway-derived functional interactions
Reactome functional interaction network. Organism: Homo sapiens.

- ECH1 is functionally linked, without direction, to [same complex, shared input] CLPP, CLPX, LONP1, PEX10, PEX12, PEX13, PEX14, PEX2, PEX5.